MNXR161983: Phospholipid: diacylglycerol acyltransferase (16:0/16:1(9Z)/18:3(6Z,9Z,12Z))

Reaction: 1,2-Diacyl-sn-glycerol(16:0/16:1(9Z)) (MNXM1091511) + Phosphatidylcholine(18:0/18:3(6Z,9Z,12Z)) (MNXM1093754) = 1-18:0-2-lysophosphatidylcholine (MNXM1091651) + Triacylglycerol (16:0/16:1(9Z)/18:3(6Z,9Z,12Z)) (MNXM1094178)
Not balanced or not checked.
Compounds:
- 1,2-Diacyl-sn-glycerol(16:0/16:1(9Z)) (MNXM1091511; biggM:12dgr1601619Z)
- Phosphatidylcholine(18:0/18:3(6Z,9Z,12Z)) (MNXM1093754; biggM:pc180183n6)
- 1-18:0-2-lysophosphatidylcholine (MNXM1091651; biggM:1agpc180)
- Triacylglycerol (16:0/16:1(9Z)/18:3(6Z,9Z,12Z)) (MNXM1094178; biggM:tag1601619Z183n6)

The same reaction in each source database:
- BiGG PLDAGAT_PALM_HDE_GLNA_PC_4_c (Phospholipid: diacylglycerol acyltransferase (16:0/16:1(9Z)/18:3(6Z,9Z,12Z))): 1-18:0-2-lysophosphatidylcholine + Triacylglycerol (16:0/16:1(9Z)/18:3(6Z,9Z,12Z)) = 1,2-Diacyl-sn-glycerol(16:0/16:1(9Z)) + Phosphatidylcholine(18:0/18:3(6Z,9Z,12Z))
